Synthesis and Cytotoxic Activity Study of Novel 2-(Aryldiazenyl)-3-methyl-1H-benzoindole Derivatives
Synthesis and Cytotoxic Activity Study of Novel 2-(Aryldiazenyl)-3-methyl-1H-benzo[g]indole Derivatives. Manar M. Arafeh, et al. Molecules. 2021 Jul;26(14):4240. PMC8306180, S1

Synthetic pathway to obtain the target compounds 3a–f.

Text mining of the figure suggests these Homo sapiens genes: AR, ATN1, HARS1, SRSF5, HGS, TIMP1
